NAD(+) biosynthesis in Burkholderia pseudomallei (strain 1710b)

Class: Cofactor biosynthesis

Sub-pathway: NAD(+) from deamido-NAD(+) (ammonia route)
Step 1 of 1: NH(3)-dependent NAD(+) synthetase, gene nadE (BURPS1710b_A0515), UniProt Q3JL79, EC 6.3.1.5
  deamido-NAD(+) + NH4(+) + ATP = AMP + diphosphate + NAD(+) + H(+) [RHEA:21188]
  Evidence for the pathway: by sequence model

Sub-pathway: iminoaspartate from L-aspartate (dehydrogenase route)
Step 1 of 1: L-aspartate dehydrogenase, gene nadX (BURPS1710b_A2501), UniProt Q3JFK2, EC 1.4.1.21
  L-aspartate + NADP(+) + H2O = oxaloacetate + NH4(+) + NADPH + H(+) [RHEA:11784]
  L-aspartate + NAD(+) + H2O = oxaloacetate + NH4(+) + NADH + H(+) [RHEA:11788]
  Evidence for the pathway: by sequence model

Sub-pathway: quinolinate from L-kynurenine
Step 2 of 3: Kynureninase, gene kynU (BURPS1710b_1054), UniProt Q3JVD7, EC 3.7.1.3
  L-kynurenine + H2O = anthranilate + L-alanine + H(+) [RHEA:16813]
  3-hydroxy-L-kynurenine + H2O = 3-hydroxyanthranilate + L-alanine + H(+) [RHEA:25143]
  Cofactors: pyridoxal 5'-phosphate
  Evidence for the pathway: by sequence model
